MNXR122405: RXN-8629.c

Reaction: NADH + H(+) + a [glycine-cleavage complex H protein] N6-[(R)-lipoyl]-L-lysine = N(6)-dihydrolipoyl-L-lysine residue + NAD(+)
Mass and charge balanced.
EC numbers: 1.8.1.4 (dihydrolipoyl dehydrogenase)

The same reaction in each source database:
- MetaCyc RXN-8629: a [glycine-cleavage complex H protein] N6-dihydrolipoyl-L-lysine + NAD+ <=> a [glycine-cleavage complex H protein] N6-[(R)-lipoyl]-L-lysine + NADH + H+
- ModelSEED rxn25042 (RXN-8629.c): NAD + DIHYDROLIPOYL-GCVH = NADH + H+ + PROTEIN-LIPOYLLYSINE
- ModelSEED rxn25043 (RXN-8629.m): NAD + DIHYDROLIPOYL-GCVH = NADH + H+ + PROTEIN-LIPOYLLYSINE
- ModelSEED rxn28405 (RXN-8629.d): NAD + DIHYDROLIPOYL-GCVH = NADH + H+ + PROTEIN-LIPOYLLYSINE
- ModelSEED rxn38458 (RXN-8629.r): NAD + DIHYDROLIPOYL-GCVH = NADH + H+ + PROTEIN-LIPOYLLYSINE
